SoxZY-Proteins (cpd28182) in ModelSEED biochemistry

MetaCyc SoxZY-Proteins

Formed in:
- H2O + SoxZY-Thiocysteine-Sulfate <=> Sulfate + SoxZY-Proteins (rxn22266)
- SoxZY-S-Thiocysteine <=> SoxZY-Proteins (rxn22268)
Consumed in:
- H2S2O3 + 2 Cytochromes-C-Oxidized + SoxZY-Proteins <=> 2 Cytochromes-C-Reduced + SoxZY-Thiocysteine-Sulfate (rxn22260)